Organism: Legionella pneumophila subsp. pneumophila (strain Philadelphia 1 / ATCC 33152 / DSM 7513)

Member: 2-dehydro-3-deoxyphosphooctonate aldolase, gene kdsA (lpg1182), UniProt Q5ZWA3, EC 2.5.1.55
  D-arabinose 5-phosphate + phosphoenolpyruvate + H2O = 3-deoxy-alpha-D-manno-2-octulosonate-8-phosphate + phosphate [RHEA:14053]
  Location: Cytoplasm
  Evidence for the pathway: by sequence model
Member: 3-deoxy-manno-octulosonate cytidylyltransferase, gene kdsB (lpg1919), UniProt Q5ZU88, EC 2.7.7.38
  3-deoxy-alpha-D-manno-oct-2-ulosonate + CTP = CMP-3-deoxy-beta-D-manno-octulosonate + diphosphate [RHEA:23448]
  Location: Cytoplasm
  Function: Activates KDO (a required 8-carbon sugar) for incorporation into bacterial lipopolysaccharide in Gram-negative bacteria.
  Evidence for the pathway: by sequence model

Pathway: lipopolysaccharide biosynthesis (bacterial outer membrane biogenesis) in Legionella pneumophila subsp. pneumophila (strain Philadelphia 1 / ATCC 33152 / DSM 7513).
